Exploring kinase-substrate interactions in functional contexts, such as pathways and shared domains using KiNet
A web portal for exploring kinase-substrate interactions. John A. P. Sekar, et al. NPJ Syst Biol Appl. 2024;10(NA). PMC11450209, F4

The Pathways tab displays interactions from a selected pathway from KEGG database. The Domains tab displays interactions of proteins that share a selected domain. If the selected protein sets do not include kinases, expanding the network to include adjacent proteins can reveal regulatory interactions. a The folate biosynthesis pathway. This network, selected in the Pathways tab, shows a number of metabolic enzymes and no kinase-substrate interactions. b The expanded view reveals regulatory interactions such as phosphorylation of SPR by CAMK2 kinases. c Proteins with the histone deacetylase domain. This network, selected in the Domains tab contains multiple HDAC proteins and no kinases. d The expanded view reveals the wide range of kinases that phosphorylate HDACs, as well as other interactions

Text mining of the figure suggests these Homo sapiens genes: MAPKAPK5, TH, PAH, MAPK1, PTS, RPS6KA3, TPH1, TPH2, PAK4, PRKACA, DHFR, MAPKAPK2, MAPK3, RPS6KA5, SPR, GCH1, CAMK2A, PRKG2, CAMK2G, PRKG1, CAMK2B, CSNK2A1, PRKAA1, HDAC4, HIPK2, HDAC2, HDAC1, EGFR, GRK5, SRC, HDAC3, HDAC8, HDAC9, HDAC6, LRRK2, HDAC5, MAP3K7, HDAC7, ABL1, CAMK2D, PRKD2, GSK3B, MARK2, PRKD1, CDK5, CAMK4, PTK2, SIK2, PRKAA2, PKN1, AURKB, PRKCD, PRKD3, CAMK1
